Organism: Ralstonia
Source: RegPrecise 3
Regulator type: Transcription factor
Genomes: Cupriavidus taiwanensis (20 genes); Ralstonia eutropha JMP134 (16 genes); Ralstonia metallidurans CH34 (17 genes); Ralstonia solanacearum GMI1000 (12 genes); Ralstonia eutropha H16 (20 genes); Ralstonia pickettii 12J (12 genes)
Most common sites: ATTGACGTTTACGTAAAC, GTTTACGTAAACGTCAAT, GTTGACGCTAACGTAAAC, GTTTACGTTAGCGTCAAC, GTTGACGTTTACGTAAAC, GCTAACGTAAACGTCAAT

Regulated gene orthologs, most conserved first:
- liuR (Transcriptional regulator, MerR family): 6 of 6 genomes (RALTA_A0108, Reut_A0133, Rmet_0102, RS03247, H16_A0165, Rpic_0130)
- liuA (Isovaleryl-CoA dehydrogenase (EC 1.3.99.10); Butyryl-CoA dehydrogenase (EC 1.3.99.2)): 6 of 6 genomes (RALTA_A0110, Reut_A0135, Rmet_0103, RS03246, H16_A0167, Rpic_0129)
- aceK (Isocitrate dehydrogenase phosphatase (EC 2.7.11.5)/kinase (EC 3.1.3.-)): 6 of 6 genomes (RALTA_A0111, Reut_A0136, Rmet_0104, RSc0278, H16_A0168, Rpic_0128)
- cah (Carbonic anhydrase (EC 4.2.1.1)): 6 of 6 genomes (RALTA_A0112, Reut_A0137, Rmet_0105, RS03244, H16_A0169, Rpic_0127)
- paaH (3-hydroxyacyl-CoA dehydrogenase): 6 of 6 genomes (RALTA_A0558, Reut_A0589, Rmet_0531, RS05766, H16_A0602, Rpic_2811)
- mcm (Methylmalonyl-CoA mutase (EC 5.4.99.2)): 5 of 6 genomes (RALTA_A0218, Rmet_0210, RS00669, H16_A0280, Rpic_0089)
- ivdA (Acetyl-CoA C-acyltransferase (EC 2.3.1.16)): 4 of 6 genomes (RALTA_A0113, Reut_A0138, Rmet_0106, H16_A0170)
- ivdC (Isovaleryl-CoA dehydrogenase (EC 1.3.99.10); Butyryl-CoA dehydrogenase (EC 1.3.99.2)): 4 of 6 genomes (RALTA_A0115, Reut_A0140, Rmet_0108, H16_A0172)
- hit (Bis(5'-nucleosyl)-tetraphosphatase (asymmetrical) (EC 3.6.1.17)): 3 of 6 genomes (RALTA_A0219, Rmet_0211, H16_A0281)
- paaH1 (3-hydroxybutyryl-CoA dehydrogenase (EC 1.1.1.157)): 3 of 6 genomes (RALTA_A0220, Rmet_0212, H16_A0282)
- paaI (Phenylacetic acid degradation-related protein): 3 of 6 genomes (RALTA_A0109, Reut_A0134, H16_A0166)
- liuB (Methylcrotonyl-CoA carboxylase carboxyl transferase subunit (EC 6.4.1.4)): 3 of 6 genomes (RALTA_A0120, Reut_A0145, H16_A0177)
- liuC (Methylglutaconyl-CoA hydratase (EC 4.2.1.18)): 3 of 6 genomes (RALTA_A0122, Rmet_0113, H16_A0179)
- serA (D-3-phosphoglycerate dehydrogenase (EC 1.1.1.95)): 2 of 6 genomes (RS00697, Rpic_0115)
- liuE (Hydroxymethylglutaryl-CoA lyase (EC 4.1.3.4)): 2 of 6 genomes (RS00696, Rpic_0114)
- dcp (Peptidyl-dipeptidase dcp (EC 3.4.15.5)): 2 of 6 genomes (RS00695, Rpic_0113)
- RSc0259 (Protein of unknown function DUF1289): 1 of 6 genomes (RS00694)
- RSc0258 (Beta-lactamase domain protein): 1 of 6 genomes (RS00693)
- RSc0281 (Metallo-beta-lactamase family protein): 1 of 6 genomes (RS03248)
- h16_A0164 (Metallo-beta-lactamase family protein): 1 of 6 genomes (H16_A0164)
- h16_A0171 (Dehydrogenases with different specificities (related to short-chain alcohol dehydrogenases)): 1 of 6 genomes (H16_A0171)
- h16_A0173 (2-Hydroxychromene-2-carboxylate isomerase): 1 of 6 genomes (H16_A0173)
- h16_A0174 (Putative phosphatase YieH): 1 of 6 genomes (H16_A0174)
- h16_A0175 (hypothetical protein): 1 of 6 genomes (H16_A0175)
- h16_A0176 (Maleylacetoacetate isomerase (EC 5.2.1.2) / Glutathione S-transferase): 1 of 6 genomes (H16_A0176)
- h16_A0178 (Dienelactone hydrolase or related enzyme): 1 of 6 genomes (H16_A0178)

Regulog: LiuR - Ralstonia
Biological process: Branched-chain amino acid degradation
Regulator family: MerR
